# YY1 (YY1 transcription factor) (part 1 of 2)

Organism: Homo sapiens
Source: OmniPath curated transcription factor targets

Targets, with the resources that list them (850):
- CYB561: ENCODE-distal
- DHX38: ENCODE-proximal
- CCL14: ENCODE-distal
- SBSN: ENCODE-distal
- DYNC1H1: ENCODE-distal
- GRAMD2B: ENCODE-distal
- PSMA2: ENCODE-proximal
- TNFRSF17: ENCODE-distal
- FBXO38: ENCODE-proximal
- HACD2: CollecTRI, DoRothEA, DoRothEA-A, ENCODE-proximal, HOCOMOCO, JASPAR, ORegAnno; PMID 22951020
- BCAS1: ENCODE-distal
- LEMD2: ENCODE-proximal
- MRPS27: ENCODE-proximal
- SHOX: ENCODE-distal
- MRPL52: ENCODE-proximal
- DCAF6 (DDB1 and CUL4 associated factor 6): ENCODE-proximal
- UFC1: ENCODE-proximal
- RAB3GAP1: CollecTRI, DoRothEA, DoRothEA-A, JASPAR, ORegAnno; PMID 22951020
- NR5A1: ENCODE-distal
- ACTC1: CollecTRI, DoRothEA, SIGNOR, TRRUST; PMID 9171244
- CD4: CollecTRI, ENCODE-distal, GEREDB; PMID 18054450
- CACNG4: ENCODE-distal
- PAGR1: ENCODE-proximal
- SYNE1: DoRothEA, ENCODE-distal, ReMap
- KRT16: ENCODE-distal
- GPX2: ENCODE-distal
- ZC3H7A: ENCODE-distal
- LRSAM1: ENCODE-proximal
- IFNB1: CollecTRI, CytReg, DoRothEA, ExTRI, NTNU.Curated, TFactS, TRRUST; PMID 12584314, 16260628, 16954376, 18225953, 22065573, 22287632
- ALG12: CollecTRI, ENCODE-proximal, ExTRI, NTNU.Curated; PMID 23818223
- HIF1A: CollecTRI, DoRothEA, TRRUST; PMID 20660740
- ATE1 (arginyltransferase 1): ENCODE-proximal
- SLC17A5: ENCODE-proximal
- TAF8: ENCODE-proximal
- MRPS15: ENCODE-proximal
- MCM5: DoRothEA, ORegAnno; PMID 22951020
- MRPS24: CollecTRI, DoRothEA, DoRothEA-A, HOCOMOCO, JASPAR, ORegAnno; PMID 22951020
- COMT: ENCODE-proximal
- CAB39L (calcium binding protein 39 like): ENCODE-proximal
- STAP1: ENCODE-distal
- AKR1C3: ENCODE-distal
- RCAN1: DoRothEA, ENCODE-proximal, ReMap
- TRMT13: ENCODE-proximal
- ADORA2A: CollecTRI, DoRothEA, ExTRI, NTNU.Curated, TRRUST; PMID 20666933
- PDGFRB: ENCODE-distal
- KRT14: ENCODE-distal
- ECH1: ENCODE-proximal
- RUNX3: ENCODE-distal
- CUEDC2: ENCODE-proximal
- FCER1A: CollecTRI, DoRothEA, SIGNOR, TRRUST; PMID 11971001
- CRKL: ENCODE-proximal
- NAPSA: ENCODE-distal
- ACTR5: CollecTRI, DoRothEA, DoRothEA-A, HOCOMOCO, JASPAR, ORegAnno; PMID 22951020
- NOS2: CollecTRI, DoRothEA, DoRothEA-A, ExTRI, HTRI, HTRIdb, NTNU.Curated, TRRUST; PMID 19402223, 20430007
- ZNF585A: ENCODE-proximal
- YDJC: ENCODE-proximal
- CPSF2: CollecTRI, DoRothEA, DoRothEA-A, HOCOMOCO, JASPAR, ORegAnno; PMID 22951020
- PTRH1: ENCODE-proximal
- AKT1S1: ENCODE-proximal
- CDC45: ENCODE-proximal
- NOM1: ENCODE-proximal
- HLA-DQB1: ENCODE-distal
- FUT6: ENCODE-distal
- TBX21: CollecTRI, DoRothEA, ENCODE-distal, ExTRI, NTNU.Curated, TFactS; PMID 21272048
- ZNF81: ENCODE-proximal
- MMD: ENCODE-distal
- ATG4B: ENCODE-proximal
- RBM8A (RNA binding motif protein 8A): ENCODE-proximal
- FBXL19: ENCODE-proximal
- CD44: ENCODE-distal
- ZC3HC1: ENCODE-proximal
- SAP30: CollecTRI, DoRothEA, TRRUST; PMID 12788099
- UBE3B: ENCODE-proximal
- NIBAN3: ENCODE-distal
- TNFRSF1A: ENCODE-distal
- ANKRD30BL: ENCODE-proximal
- CRADD (CARD and death domain containing adaptor protein): ENCODE-proximal
- FCER2: ENCODE-distal
- IL1RN (interleukin 1 receptor antagonist): ENCODE-distal
- ZNF649: ENCODE-proximal
- HLA-DMA: ENCODE-distal
- UGT2B7: ENCODE-distal
- PDE5A: ENCODE-distal
- FARSA: ENCODE-proximal
- GNGT2: ENCODE-distal
- BRCA1: CollecTRI, DoRothEA, ENCODE-distal, ExTRI, NTNU.Curated, TRRUST; PMID 21666725
- GPATCH4: ENCODE-proximal
- BAGE4: ENCODE-proximal
- ARMH3: ENCODE-distal
- CD70 (CD70 molecule): ENCODE-distal
- STX10: ENCODE-proximal
- NCOA3: ENCODE-distal
- LBH: ENCODE-distal
- LAMA3 (laminin subunit alpha 3): ENCODE-distal
- ZNF524 (zinc finger protein 524): ENCODE-proximal
- PDIA6: CollecTRI, DoRothEA, TRRUST; PMID 1330541
- HAS2: CollecTRI, DoRothEA, ExTRI, NTNU.Curated, TRRUST; PMID 21795679
- GPR132: ENCODE-distal
- NEB: ENCODE-distal
- ATP6V1A: CollecTRI, SIGNOR; PMID 28592880
- EVL: ENCODE-distal
- FBXL19-AS1: ENCODE-proximal
- SERPINF2: ENCODE-distal
- SLC35D4: ENCODE-distal
- ISM2 (isthmin 2): ENCODE-distal
- PARP1: CollecTRI, DoRothEA, ExTRI, NTNU.Curated, TRRUST; PMID 22937159, 9367892
- PGBD4: ENCODE-proximal
- APOC1: ENCODE-distal
- DDX17: ENCODE-proximal
- B9D2: ENCODE-proximal
- PMF1: ENCODE-proximal
- RAET1G: ENCODE-distal
- SLC2A5: ENCODE-distal
- IP6K2: DoRothEA, ORegAnno; PMID 22951020
- RBM39 (RNA binding motif protein 39): ENCODE-proximal
- IGFL1: ENCODE-distal
- RAB7A: ENCODE-proximal
- RND3: ENCODE-distal
- BCLAF1: ENCODE-distal
- CXCR4: CollecTRI, DoRothEA, ExTRI, NTNU.Curated, TFactS, TRRUST; PMID 10229837, 11145693, 12571248, 14563373, 15737629, 15805285, 20068066
- POGLUT1: ENCODE-proximal
- TRIM37: ENCODE-distal
- WDR7: ENCODE-proximal
- ADK: DoRothEA, ENCODE-proximal, ReMap
- ZBTB11 (zinc finger and BTB domain containing 11): ENCODE-proximal
- ASPSCR1: ENCODE-distal
- DEK: ARACNe-GTEx, CollecTRI, DoRothEA, ExTRI, FANTOM4, NTNU.Curated, TRRUST; PMID 12483538
- ZNF585B: ENCODE-proximal
- BSCL2: ENCODE-proximal
- RPL23A (ribosomal protein L23a): ENCODE-proximal
- C12orf43: ENCODE-proximal
- ITGAX: ENCODE-distal
- KIAA0319L: ENCODE-proximal
- ADA: CollecTRI, DoRothEA, DoRothEA-A, NFIRegulomeDB, PAZAR; PMID 15677472
- SASS6: ENCODE-proximal
- CREBBP: ARACNe-GTEx, CollecTRI, DoRothEA, HOCOMOCO, JASPAR, TRRUST; PMID 21852380, 9238849
- ETV4: ENCODE-distal
- CFTR: CollecTRI, DoRothEA, ExTRI, NTNU.Curated, Pavlidis2021, TRRUST; PMID 10652351, 16170155, 20309604, 23560079
- PREPL: ENCODE-proximal
- GPR18: ENCODE-distal
- CA5A: ENCODE-distal
- NUP35: ENCODE-proximal
- WDR46: ENCODE-proximal
- GNAS: CollecTRI, DoRothEA, ENCODE-distal, ReMap, TRRUST; PMID 18458536
- HLA-DQA2: ENCODE-distal
- IER2: ENCODE-proximal
- EBI3: ENCODE-distal
- SURF1: CollecTRI, DoRothEA, ExTRI, GEREDB, NTNU.Curated, SIGNOR, TRRUST; PMID 10858544, 7607503, 8034020, 9278494
- PRKCSH: ENCODE-proximal
- TYW2 (tRNA wybutosine-synthesizing protein 2): ENCODE-proximal
- KRT15: ENCODE-distal
- DGCR2: ENCODE-proximal
- CLK1: ENCODE-proximal
- TBC1D17: ENCODE-proximal
- HNRNPUL1: ENCODE-proximal
- YWHAE: ENCODE-proximal
- GHITM (growth hormone inducible transmembrane protein): ENCODE-proximal
- ATP5MF (ATP synthase membrane subunit f): ENCODE-proximal
- ZNF350: ENCODE-proximal
- THAP2: ENCODE-proximal
- RPL13A: ENCODE-proximal
- MIX23: ENCODE-proximal
- DENND1C: ENCODE-distal
- GPATCH3: ENCODE-proximal
- SEPHS2: ENCODE-distal
- AFP: ENCODE-distal
- SEC23IP: ENCODE-proximal
- THAP4: ENCODE-proximal
- KCNJ6 (potassium inwardly rectifying channel subfamily J member 6): ENCODE-distal
- CHCHD5: ENCODE-proximal
- SNRPN (small nuclear ribonucleoprotein polypeptide N): CollecTRI, DoRothEA, TRRUST; PMID 16116039
- FBXO31: ENCODE-proximal
- PRODH2: ENCODE-distal
- PISD: DoRothEA, ORegAnno; PMID 22951020
- ZNF785 (zinc finger protein 785): ENCODE-proximal
- KMT2E: ENCODE-proximal
- THSD4: ENCODE-distal
- PALLD: ENCODE-distal
- SRSF2: ENCODE-proximal
- SRCAP: ENCODE-distal
- UBAC1: ENCODE-distal
- EMC7: ENCODE-proximal
- MRPL11: ENCODE-proximal
- SREK1: ENCODE-proximal
- WDR18: ENCODE-proximal
- SART3 (spliceosome associated factor 3, U4/U6 recycling protein): ENCODE-proximal
- IL5: CollecTRI, CytReg, DoRothEA, ExTRI, NTNU.Curated, TFactS, TRRUST; PMID 10359895, 10518827, 16922677, 17270283
- AIP: ENCODE-proximal
- KIAA1143: ENCODE-proximal
- CSDE1: ENCODE-proximal
- AKR1C1: ENCODE-distal
- TM9SF4: ENCODE-proximal
- DDX47 (DEAD-box helicase 47): ENCODE-proximal
- ERH: ENCODE-proximal
- NDRG3: ENCODE-proximal
- TOMM40L: ENCODE-proximal
- STRIP1: ENCODE-proximal
- CHTOP: ENCODE-proximal
- HDAC3 (histone deacetylase 3): CollecTRI, DoRothEA, TRRUST; PMID 19279113
- SMG5: ENCODE-proximal
- LNPK: ENCODE-distal
- FAHD2B: ENCODE-distal
- IRX4: ENCODE-distal
- TANC2: ENCODE-distal
- QKI: ENCODE-distal
- KRT75: ENCODE-distal
- FN1: ENCODE-distal
- UGT2B10: ENCODE-distal
- IRF2: ENCODE-distal
- TFRC: CollecTRI, DoRothEA, ExTRI, GEREDB, NTNU.Curated, TRRUST; PMID 17125792, 19437620
- VPS52 (VPS52 subunit of GARP complex): ENCODE-proximal
- ASMTL: DoRothEA, ENCODE-proximal, ReMap
- PTPA (protein phosphatase 2 phosphatase activator): CollecTRI, DoRothEA, ENCODE-proximal, GEREDB, ReMap, TFactS; PMID 10585862, 1078742
- KRT19: ENCODE-distal
- PICALM: DoRothEA, ORegAnno; PMID 22951020
- JMJD6: ENCODE-proximal
- KHDC4: ENCODE-proximal
- MFN1: ENCODE-proximal
- MSC: ENCODE-distal
- AMD1: ENCODE-proximal
- SEPTIN2: ENCODE-proximal
- DARS2: ENCODE-proximal
- RPTOR: ENCODE-proximal
- NR0B2: ENCODE-distal
- U2AF1: DoRothEA, ORegAnno; PMID 22951020
- TF: CollecTRI, DoRothEA, TRRUST; PMID 8548503
- MYC: CollecTRI, DoRothEA, ExTRI, NTNU.Curated, SIGNOR, TFactS, TRRUST; PMID 10528225, 10713181, 16314465, 16878156, 17287852, 17434929, 18490439, 18542060 and 3 more
- NMU: ENCODE-distal
- ST14: ENCODE-distal
- CLDN5: ENCODE-distal
- NUDCD3: ENCODE-proximal
- CAPG: ENCODE-distal
- CCDC59: ENCODE-proximal
- ZNF577: ENCODE-proximal
- PTRHD1: ENCODE-proximal
- HSD3B1: CollecTRI, DoRothEA, HTRI, HTRIdb; PMID 15291746
- GPR183 (G protein-coupled receptor 183): ENCODE-distal
- SLC16A14: ENCODE-distal
- SH3BP5L: ENCODE-proximal
- METTL23: ENCODE-proximal
- FGG: ENCODE-distal
- PCNA: CollecTRI, DoRothEA, ExTRI, NTNU.Curated, TRRUST; PMID 16099430, 7479004
- PCED1A: ENCODE-proximal
- PDGFRA: CollecTRI, ENCODE-distal, ExTRI, NTNU.Curated; PMID 22322974
- HSH2D: ENCODE-distal
- TTLL11: ENCODE-proximal
- ZNF432: ENCODE-proximal
- HDAC2: CollecTRI, DoRothEA, GEREDB, TRRUST; PMID 11532945, 19139378
- RAB6A: ENCODE-proximal
- LRRC70: ENCODE-distal
- ZCCHC7: ENCODE-distal
- ZNF25: ENCODE-proximal
- TMEM39A: ENCODE-proximal
- FBXL18: ENCODE-proximal
- CEACAM1: ENCODE-distal
- INO80: CollecTRI, DoRothEA, HOCOMOCO, JASPAR, TRRUST; PMID 17721549
- PLPBP: ENCODE-proximal
- BAX: ENCODE-proximal
- EIF4G2: ENCODE-proximal
- FGL1: ENCODE-distal
- SZRD1: ENCODE-proximal
- TRIM73: ENCODE-distal
- SCEL: ENCODE-distal
- XIAP: DoRothEA, ORegAnno; PMID 22951020
- TNFRSF10B: CollecTRI, DoRothEA, SIGNOR, TFactS, TRRUST; PMID 17431117, 17530016, 18778787, 34589486
- CXXC1: ENCODE-proximal
- ZNF175: CollecTRI, DoRothEA, ENCODE-proximal, ExTRI, GEREDB, NTNU.Curated, TFactS, TRRUST; PMID 19034670
- METTL3: ENCODE-proximal
- LAD1: ENCODE-distal
- PRR15L: ENCODE-distal
- MRGPRF: ENCODE-distal
- CD7: ENCODE-distal
- TMEM217: ENCODE-proximal
- CDK5RAP2: CollecTRI, DoRothEA, DoRothEA-A, ENCODE-proximal, HOCOMOCO, ORegAnno; PMID 22951020
- APC: CollecTRI, DoRothEA, TRRUST; PMID 22907428
- RACK1: ENCODE-proximal
- GUSB (glucuronidase beta): ENCODE-proximal
- ALB: ENCODE-distal
- GBP1: CollecTRI, DoRothEA, ExTRI, NTNU.Curated, TRRUST; PMID 22162832
- TOR1B: ENCODE-proximal
- PLA2G6: ENCODE-proximal
- THAP1 (THAP domain containing 1): ENCODE-proximal
- MLPH: ENCODE-distal
- ODAM: ENCODE-distal
- TFF1: ENCODE-distal
- MYL11: ENCODE-distal
- GTF3C6: ENCODE-proximal
- IL4I1 (interleukin 4 induced 1): ENCODE-distal
- NTF3: ENCODE-distal
- TOR1A: ENCODE-proximal
- MAP1LC3B: DoRothEA, ENCODE-proximal, ReMap
- NF1: CollecTRI, DoRothEA, TRRUST; PMID 15763658
- IGSF1: ENCODE-distal
- MAP3K4: ENCODE-proximal
- HOOK2 (hook microtubule tethering protein 2): DoRothEA, ENCODE-proximal, ReMap
- RSRC2: ENCODE-proximal
- GNA15: ENCODE-distal
- RBM48: ENCODE-proximal
- LSS: CollecTRI, DoRothEA, DoRothEA-A, ExTRI, HTRI, HTRIdb, NTNU.Curated, TRRUST; PMID 17925399
- EHD3: ENCODE-proximal
- KRT80: ENCODE-distal
- PEG3: CollecTRI, DoRothEA, ExTRI, GEREDB, NTNU.Curated, TRRUST; PMID 18068135, 18458536, 19068137
- UPK1B: ENCODE-distal
- GRHL3: ENCODE-distal
- RXRB: ENCODE-proximal
- ZMYND8: DoRothEA, ENCODE-distal, ReMap
- LRRC41: ENCODE-proximal
- CORO1A: ENCODE-distal
- ALG3: ENCODE-proximal
- ZFC3H1: ENCODE-proximal
- SLC26A3 (solute carrier family 26 member 3): CollecTRI, DoRothEA, ExTRI, NTNU.Curated, TRRUST; PMID 17761837
- TYW3: ENCODE-proximal
- NAT1: CollecTRI, DoRothEA, HTRI, HTRIdb; PMID 12946272
- PSMC5: ENCODE-proximal
- CCDC167: ENCODE-proximal
- ING4: ENCODE-proximal
- RAB13: ENCODE-proximal
- MIGA1: ENCODE-proximal
- SERPINE2: ENCODE-distal
- TLR10: ENCODE-distal
- NAGPA: ENCODE-proximal
- DYNC2I2: ENCODE-proximal
- SELENOP: ENCODE-distal
- NKIRAS2: ENCODE-proximal
- EHF: ENCODE-distal
- ALDH3B2: ENCODE-distal
- CCDC142: ENCODE-proximal
- ARHGAP24: ENCODE-distal
- CEP350: ENCODE-proximal
- CLN3 (CLN3 lysosomal/endosomal transmembrane protein, battenin): ENCODE-proximal
- TTC16: ENCODE-proximal
- RSPH1: ENCODE-distal
- ZNF614: ENCODE-proximal
- SCYL3: ENCODE-proximal
- CDIN1: ENCODE-proximal
- ADIRF: ENCODE-distal
- TAF6: ENCODE-proximal
- KNL1: ENCODE-proximal
- PSMD5 (proteasome 26S subunit, non-ATPase 5): ENCODE-proximal
- TLR1: ENCODE-distal
- NR3C1: CollecTRI, DoRothEA, ExTRI, FANTOM4, HOCOMOCO, JASPAR, NTNU.Curated, Pavlidis2021, ReMap, TFactS, TRRUST; PMID 10030686, 12039077
- SRSF3: ENCODE-proximal
- THAP3: ENCODE-proximal
- DCN: ENCODE-distal
- THAP7: ENCODE-proximal
- RNF26: CollecTRI, DoRothEA, DoRothEA-A, HOCOMOCO, JASPAR, ORegAnno; PMID 22951020
- COMMD9: ENCODE-proximal
- LUC7L3: ENCODE-proximal
- C2CD2L: ENCODE-proximal
- SON: ENCODE-proximal
- PAK4: CollecTRI, DoRothEA, DoRothEA-A, HOCOMOCO, ORegAnno; PMID 22951020
- ZC3H6: ENCODE-proximal
- SUMF1: ENCODE-proximal
- CPEB4: DoRothEA, ENCODE-proximal, ReMap
- APLP2: ENCODE-distal
- RPL12: ENCODE-proximal
- MLH1: ENCODE-proximal
- GGA3: ENCODE-proximal
- DUSP12: ENCODE-proximal
- GSC: ENCODE-distal
- HBE1: CollecTRI, DoRothEA, ExTRI, NTNU.Curated, TRRUST; PMID 7882983, 9662337
- MYH14: ENCODE-distal
- MED25: ENCODE-proximal
- DMRT2: ENCODE-distal
- FXYD1: ENCODE-distal
- FIZ1: ENCODE-proximal
- MRM3: ENCODE-proximal
- BAGE5: ENCODE-proximal
- SDR42E1 (short chain dehydrogenase/reductase family 42E, member 1): ENCODE-distal
- ODAD3: ENCODE-proximal
- SCN5A: ENCODE-distal
- SRL: ENCODE-distal
- TSR3: ENCODE-proximal
- ZC3H11A: ENCODE-proximal
- PSMB9: ENCODE-distal
- RTL10: ENCODE-distal
- ERCC5: CollecTRI, DoRothEA, ExTRI, NTNU.Curated, TRRUST; PMID 17893230
- RCC1L: ENCODE-proximal
- TXNRD2: ENCODE-distal, ENCODE-proximal
- OAZ1: ENCODE-proximal
- FUT3: ENCODE-distal
- PTCD2: ENCODE-proximal
- CIITA: ENCODE-distal
- EMG1: ENCODE-proximal
- CXCL16: ENCODE-distal
- AUTS2: DoRothEA, ENCODE-distal, ReMap
- MRPS11: ENCODE-proximal
- WIPF2: ENCODE-proximal
- CD19: ENCODE-distal
- ATP2C1: CollecTRI, DoRothEA, ExTRI, NTNU.Curated, SIGNOR, TRRUST; PMID 15955096
- PNPLA6: ENCODE-proximal
- H2AX: ENCODE-proximal
- MANF: CollecTRI, DoRothEA, DoRothEA-A, HOCOMOCO, JASPAR, ORegAnno; PMID 22951020
- TRMT1: ENCODE-proximal
- ATP13A1: DoRothEA, ENCODE-proximal, HOCOMOCO, ORegAnno; PMID 22951020
- MRPS35: ENCODE-proximal
- FGB: ENCODE-distal
- PNKP: ENCODE-proximal
- ATF4: ENCODE-proximal
- STAR: CollecTRI, DoRothEA, ExTRI, NTNU.Curated, TFactS, TRRUST; PMID 11861536, 17702849, 22253417
- IFNG: CollecTRI, CytReg, DoRothEA, ExTRI, NTNU.Curated, TRRUST; PMID 12836278, 8756632
- APH1A: CollecTRI, DoRothEA, ExTRI, NTNU.Curated, TFactS, TRRUST; PMID 21443683
- QRSL1: ENCODE-proximal
- HNF1A: ENCODE-distal
- WDFY4: CollecTRI, DoRothEA, TRRUST; PMID 22972472
- RNASE7: ENCODE-distal
- MRPL47: ENCODE-proximal
- C1orf174: ENCODE-proximal
- USP31: ENCODE-proximal
- GART: ENCODE-proximal
- SLC39A5: ENCODE-distal
- SEPTIN7: ENCODE-proximal
- RPS11 (ribosomal protein S11): ENCODE-proximal
- GK: ENCODE-distal
- PSMB4: DoRothEA, ENCODE-proximal, ORegAnno; PMID 22951020
- USE1: ENCODE-proximal
- ZNF793: ENCODE-proximal
- HLA-DMB: ENCODE-distal
- RANBP6: ENCODE-proximal
- ASCL1: ENCODE-distal
- MRPL40: ENCODE-proximal
- TOP3A: CollecTRI, DoRothEA, DoRothEA-A, ExTRI, HOCOMOCO, JASPAR, NTNU.Curated, ORegAnno, PAZAR, TFactS, TRRUST; PMID 11327713, 9748294
- GLTPD2: ENCODE-distal
- USP20: ENCODE-distal
- DEGS2: ENCODE-distal
- MUC4: CollecTRI, DoRothEA, ExTRI, NTNU.Curated, Pavlidis2021, TRRUST; PMID 23813057
- TEPSIN: ENCODE-proximal
- STAMBP: ENCODE-proximal
- IPO11 (importin 11): ENCODE-distal
- FTSJ3: ENCODE-proximal
- BLOC1S5: ENCODE-proximal
- RBP4 (retinol binding protein 4): ENCODE-distal
- RCE1: ENCODE-proximal
- IMP4: ENCODE-proximal
